EC 7.1.1.9: cytochrome-c oxidase (BRENDA) (part 2 of 16)

Protein (continued):
- further papers [Merkuleva 2007, Hayzoun 2007, Racay 2008, Cvetkov 2007, Sakudo 2008, Kaplan 2007, Piel 2008, Calo-Mata 2009, Bera 2009, Bundschuh 2009, Chowanadisai 2010, Arciello 2010, Braun 2009, Cannino 2009, Antequera 2009, Collman 2009c, Ramzan 2010, Nuskova 2010, Vaz 2010, Wishkerman 2011, Leavesley 2010, Ren 2010, Unitt 2010, Kim 2012, Ji 2010]
- further papers [Luo 2017, Kozuch 2013, Blomberg 2016, Hilbers 2013, Kovarova 2016, Steininger 2016, Ramzan 2017, Sedlak 2014, Torras 2017, Tarasenko 2017, Du 2013, Xie 2014, Petrosillo 2013, Zsengeller 2016, Svahn 2014, Kohlstaedt 2016, Osuda 2016, Blundell 2013, Zuo 2013, Buschmann 2014, Bhargava 2016, Bjoerck 2017, Kaur 2019, Kalpage 2019, Gaviraghi 2019]
- further papers [Schaefer 2018]
- AM1; Pseudomonas sp., Pseudomonas sp. AM1 [Fukumori 1985]
- B6.129S4-Prkce/tm1/Msg/J mice and Prcke/tm1/Msg-2-3; Mus musculus [Barnett 2008]
- C57BL/6 mice; Mus musculus, Mus musculus C57BL/6 [Samavati 2008]
- HB8; Thermus thermophilus, Thermus thermophilus HB8 / ATCC 27634 / DSM 579 [Ludwig 1987]
- PCC6301; Anabaena sp., Anabaena sp. PCC6301 [Fromwald 1999]
- PCC8009; Nostoc sp., Nostoc sp. PCC8009 [Fromwald 1999]
- Sprague-Dawley rats; Rattus norvegicus [Guo 2007, Norman 2007]
- Wistar rats; Rattus norvegicus [Jekabsone 2007]
- adult male Wistar rats; Rattus norvegicus [Victor 2007, Streck 2007]
- adult male albino rats of Charles-Foster strain; Rattus norvegicus, Rattus norvegicus Charles-Foster [Katyare 2008]
- aerobic photoheterotroph; Erythrobacter longus [Fukumori 1987]
- all 44 partially or totally sequenced cyanobacterial genomes are analyzed for the occurence of cytM and its putative electron acceptor cytochrome c oxidase; Synechocystis sp. [Bernroitner 2009]
- animals suffering from enzootic ataxia i.e. swayback-disease; Ovis aries [Alleyne 1999]
- atlantic sharpnose shark; Rhizoprionodon terraenovae [Holm 1996]
- black tip reef shark; Carcharhinus limbatus [Wilson 1980]
- blacknose shark; Carcharhinus acronotus [Holm 1996]
- blue-green alga; Synechococcus elongatus PCC 7942 = FACHB-805 [Peschek 1989]
- cultivar BY-2; Nicotiana tabacum [Wishkerman 2011]
- dusty shark; Carcharhinus obscurus [Wilson 1980]
- ecotype Col-0; Arabidopsis thaliana [Radin 2015]
- ecotype Columbia; Arabidopsis thaliana [Attallah 2007]
- female Sprague-Dawley rats; Rattus norvegicus [Johnson 2008]
- formerly Bacillus stearothermophilus; Geobacillus thermodenitrificans, Geobacillus thermodenitrificans K1041 [Kabashima 2010]
- lysodeikticus; Micrococcus luteus [Artzabatov 1987]
- male C57Bl6 mice; Mus musculus [Iheagwara 2007]
- male sprague-dawley rats; Rattus norvegicus [Luques 2007, Huettemann 2008, Ammari 2008]
- nitrogen-fixing cyanobacterium; Trichormus variabilis [Wastyn 1988]
- overview; Bacteria, Mammalia, Saccharomyces cerevisiae, Bos taurus [Capaldi 1990a, Capaldi 1990b, Brunori 1987a, Capaldi 1983, Saraste 1990]
- purple non-sulfur bacterium; Cereibacter sphaeroides [Azzi 1986]
- recombinant enzyme expressed in Escherichia coli, comparison with Arabidopsis thaliana and horse enzyme; Homo sapiens [Rodriguez-Roldan 2006]
- recombinant enzyme expressed in Escherichia coli, comparison with human and Arabidosis thaliana enzyme; Equus caballus [Rodriguez-Roldan 2006]
- recombinant enzyme expressed in Escherichia coli, comparison with human and horse enzyme; Arabidopsis thaliana [Rodriguez-Roldan 2006]
- scallop hammerhead shark; Sphyrna lewini [Wilson 1980]
- strains MON-1, AP19-3 and ATCC 23270; Acidithiobacillus ferrooxidans [Sugio 2008]
- strains W303-1A , DELTAshy1 and W125; Saccharomyces cerevisiae [Fontanesi 2008]
- sweet potato; Ipomoea batatas [Maeshima 1987]
- synthetic model of cytochrome C oxidase; eukaryota [Collman 2009a, Collman 2009b]
- thermohalophilic bacterium; Rhodothermus marinus [Sigurdson 2001]
- tiger shark; Galeocerdo cuvier [Wilson 1980]
- var. Titan Red, wheat; Triticum aestivum [Peiffer 1990]
- young adult female Sprague-Dawley rats; Rattus norvegicus [Jung 2007]
- B0F2H7 (individuals with SM and RM mitochondrial genomes are differentiated with the amplification of a 750 bp region of the cox1 gene, accession numbers EU018148 to EU018204; male, standard male, SM, and recently masculinized, RM, types); Mytilus edulis [Breton 2009]
- caaA (P98005) (cytochrome c oxidase polypeptide I and III); Thermus thermophilus [Noor 2013]
- cbaA (Q5SJ79) (subunit CbaA); Thermus thermophilus, Thermus thermophilus DSM 579 [Koutsoupakis 2019]
- cbaA (Q5SJ79), cbaB (Q5SJ80), TT_C1672 (Q72H23) (cbaA (Q5SJ79): subunit 1; cbaB (Q5SJ80): subunit 2; TT_C1672 (Q72H23): subunit 2); Thermus thermophilus [Radzi Noor 2012]
- cbaA (Q5SJ79), TT_C1672 (Q72H23) (cbaA (Q5SJ79): subunit 1; TT_C1672 (Q72H23): subunit 2); Thermus thermophilus HB27 / ATCC BAA-163 / DSM 7039 [Radzi Noor 2012]
- cbaB (Q5SJ80) (subunit 2); Thermus thermophilus HB8 / ATCC 27634 / DSM 579 [Radzi Noor 2012]
- ccoN (Q5GCA8), ccoO (Q5GCA7), ccoP (Q5GCA5), ccoQ (Q5GCA6) (Q5GCA8 i.e. catalytic subunit CcoN, Q5GCA7 i.e. subunit CcoO, Q5GCA5 i.e. subunit CcoP, Q5GCA6 i.e. subunit CcoQ); Rubrivivax gelatinosus [Durand 2018]
- COI (A6YH48); Drosophila melanogaster [Otranto 2008]
- COI (O78772); Penaeus brasiliensis [Calo-Mata 2009]
- COI (Q70TD4); Filaria martis [Otranto 2007]
- COI (Q71SS9) (fragment); Penaeus latisulcatus [Calo-Mata 2009]
- COI (Q9XMI0) (fragment); Penaeus notialis [Calo-Mata 2009]
- COII (A0ASV2); Venustaconcha ellipsiformis [Chapman 2008]
- COII (B3SGA7); Plectomerus dombeyanus [Chapman 2008]
- COII (B3SGA8); Pleurobema sintoxia [Chapman 2008]
- COII (B3SGA9); Obliquaria reflexa [Chapman 2008]
- COII (B3SGB0); Toxolasma glans [Chapman 2008]
- COII (B3SGB1); Popenaias popeii [Chapman 2008]
- COII (B3SGB2); Amblema plicata [Chapman 2008]
- COII (B3SGB4); Lampsilis straminea [Chapman 2008]
- COII (B3SGB5); Lampsilis hydiana [Chapman 2008]
- COII (B3SGB6); Cyrtonaias tampicoensis [Chapman 2008]
- COII (B3SGB7); Ortmanniana ligamentina [Chapman 2008]
- COII (B3SGB8); Ptychobranchus fasciolaris [Chapman 2008]
- COII (B3SGB9); Lemiox rimosus [Chapman 2008]
- COII (B3SGC0); Lampsilis ovata [Chapman 2008]
- COII (B3SGC1); Glebula rotundata [Chapman 2008]
- COII (B3SGC2); Hamiota subangulata [Chapman 2008]
- COII (B3SGC3); Obovaria olivaria [Chapman 2008]
- COII (B3SGC4); Fusconaia flava [Chapman 2008]
- COII (B3SGC5); Quadrula quadrula [Chapman 2008]
- COII (Q8LWE9); Cyclonaias pustulosa [Chapman 2008]
- Cox7c (P17665) (C57B6/S129 mice); Mus musculus, Mus musculus C57B6 / S129 [Jones 2008]
- ctaD (P33517); Cereibacter sphaeroides, Cereibacter sphaeroides 37-2 [Hiser 2013, Lu 2014, Liang 2017]
- ctaDII (P98002); Paracoccus denitrificans [Soloviov 2014, Lu 2014]
- ctaDII (P98002), ctaC (P08306) (subunit 1-beta and subunit 2); Paracoccus denitrificans, Paracoccus denitrificans AO1 [Koepke 2009]
- J9S5G3; Streptomyces viridochromogenes, Streptomyces viridochromogenes VKM Ac-629 [Trubitsina 2015]
- MT-CO1 (P00396); Bos taurus [Muramoto 2010, Sharma 2013, Lu 2014, Ishigami 2017]
- MT-CO1 (P00396) (subunit 1); Bos taurus [Shinzawa-Itoh 2019]
- MT-CO1 (P00396), MT-CO3 (P00415), COX4I1 (P00423), COX5A (P00426), COX5B (P00428), COX6B1 (P00429), COX7C (P00430), COX6C (P04038), COX7A1 (P07470), COX6A2 (P07471), COX8B (P10175), COX7B (P13183), COX7A2 (P13184); Bos taurus [Murray 2007]
- O99896 (fragment); Solenocera koelbeli [Calo-Mata 2009]
- PP_0103 (Q88RM6) (Accession number of subunit 2 of Aa3 oxidase); Pseudomonas putida, Pseudomonas putida KT 2240 [Ugidos 2008]
- Q0PRL0 (fragment); Penaeus chinensis [Calo-Mata 2009]
- Q71ST7 (fragment); Penaeus indicus [Calo-Mata 2009]
- Q71SU0; Penaeus aztecus [Calo-Mata 2009]
- Q71SU3; Penaeus semisulcatus [Calo-Mata 2009]
- Q71SU4 (fragment); Metapenaeus ensis [Calo-Mata 2009]
- Q85A99; Metapenaeus affinis [Calo-Mata 2009]
- Q85JA4; Solenocera crassicornis [Calo-Mata 2009]
- Q85JA8 (fragment); Parapenaeus fissuroides [Calo-Mata 2009]
- Q85PT3 (fragment); Penaeus merguiensis [Calo-Mata 2009]
- Q8HJI1; Penaeus californiensis [Calo-Mata 2009]
- Q8HJI7 (fragment); Penaeus stylirostris [Calo-Mata 2009]
- Q94QP4; Pronodularia japanensis [Chapman 2008]

References:
[Maeshima 1987] Maeshima, M.; Hattori, T.; Asahi, T. Purification of complexes II and IV from plant mitochondria (1987), Methods Enzymol., 148, 491-501.
[Capaldi 1990a] Capaldi, R.A. Structure and assembly of cytochrome c oxidase (1990), Arch. Biochem. Biophys., 280, 252-262.
[Capaldi 1990b] Capaldi, R.A. Structure and function of cytochrome c oxidase (1990), Annu. Rev. Biochem., 59, 569-596.
[Brunori 1987a] Brunori, M.; Antonini, G.; Malatesta, F.; Sarti, P.; Wilson, M.T. Cytochrome-c oxidase. Subunit structure and proton pumping (1987), Eur. J. Biochem., 169, 1-8.
[Ludwig 1987] Ludwig, B. Cytochrome c oxidase in prokaryotes (1987), FEMS Microbiol. Rev., 46, 41-56.
[Capaldi 1983] Capaldi, R.A.; Malatesta, F.; Darley-Usmar, V.M. Structure of cytochrome c oxidase (1983), Biochim. Biophys. Acta, 726, 135-148.
[Peiffer 1990] Peiffer, W.E.; Ingle, R.T.; Ferguson-Miller, S. Structurally unique plant cytochrome c oxidase isolated from wheat germ, a rich source of plant mitochondrial enzymes (1990), Biochemistry, 29, 8696-8701.
[Peschek 1989] Peschek, G.A.; Wastyn, M.; Trnka, M.; Molitor, V.; Fry, I.V.; Packer, L. Characterization of the cytochrome c oxidase in isolated and purified plasma membranes from the cyanobacterium Anacystis nidulans (1989), Biochemistry, 28, 3057-3063.
[Wastyn 1988] Wastyn, M.; Achatz, A.; Molitor, V.; Peschek, G.A. Respiratory activities and aa3-type cytochrome oxidase in plasma and thylakoid membranes from vegetative cells and heterocysts of the cyanobacterium Anabaena ATCC 29413 (1988), Biochim. Biophys. Acta, 935, 217-224.
[Fukumori 1987] Fukumori, Y.; Watanabe, K.; Yamanaka, T. Cytochrome aa3 from the aerobic photoheterotroph Erythrobacter longus: purification, and enzymatic and molecular features (1987), J. Biochem., 102, 777-784.
[Artzabatov 1987] Artzabatov, V.; Muller, M.; Azzi, A. Isolation and partial characterization of the cytochrome c oxidase of Micrococcus luteus (lysodeikticus) (1987), Arch. Biochem. Biophys., 257, 476-480.
[Azzi 1986] Azzi, A.; Gennis, R.B. Purification of the aa3-type cytochrome-c oxidase from Rhodopseudomonas sphaeroides (1986), Methods Enzymol., 126, 138-145.
[Fukumori 1985] Fukumori, Y.; Nakayama, K.; Yamanaka, T. Cytochrome c oxidase of Pseudomonas AM 1: purification, and molecular and enzymatic properties (1985), J. Biochem., 98, 493-499.
[Wilson 1980] Wilson, M.T.; Lalla-Maharajh, W.; Darley-Usmar, V.; Bonaventura, J.; Bonaventura, C.; Brunori, M. Structural and functional properties of cytochrome c oxidases isolated from sharks (1980), J. Biol. Chem., 255, 2722-2728.
[Saraste 1990] Saraste, M. Structural features of cytochrome oxidase (1990), Q. Rev. Biophys., 23, 331-366.
[Holm 1996] Holm, D.E.; Godette, G.; Bonaventura, C.; Bonaventura, J.; Boatright, M.D.; Pearce, L.L.; Peterson, J. A carbon monoxide irreducible form of cytochrome c oxidase and other unusual properties of the "monomeric" shark enzyme (1996), Comp. Biochem. Physiol. B, 114, 345-352.
[Alleyne 1999] Alleyne, T.; Joseph, J.; Lalla, A.; Sampson, V.; Adogwa, A. Cytochrome-c oxidase isolated from the brain of swayback-diseased sheep displays unusual structure and uncharacteristic kinetics (1999), Mol. Chem. Neuropathol., 34, 233-247.
[Fromwald 1999] Fromwald, S.; Zoder, R.; Wastyn, M.; Lubben, M.; Peschek, G.A. Extended heme promiscuity in the cyanobacterial cytochrome c oxidase: characterization of native complexes containing hemes A, O, and D, respectively (1999), Arch. Biochem. Biophys., 367, 122-128.
[Sigurdson 2001] Sigurdson, H.; Namslauer, A.; Pereira, M.M.; Teixeira, M.; Brzezinski, P. Ligand Binding and the Catalytic Reaction of Cytochrome caa3 from the Thermophilic Bacterium Rhodothermus marinus (2001), Biochemistry, 40, 10578-10585.
[Rodriguez-Roldan 2006] Rodriguez-Roldan, V.; Garcia-Heredia, J.M.; Navarro, J.A.; Hervas, M.; De la Cerda, B.; Molina-Heredia, F.P.; De la Rosa, M.A. A comparative kinetic analysis of the reactivity of plant, horse, and human respiratory cytochrome c towards cytochrome c oxidase (2006), Biochem. Biophys. Res. Commun., 346, 1108-1113.
[Victor 2007] Victor, E.G.; Zanette, F.; Aguiar, M.R.; Aguiar, C.S.; Cardoso, D.C.; Cristiano, M.P.; Streck, E.L.; Paula, M.M. Effect of ruthenium complexes on the activities of succinate dehydrogenase and cytochrome oxidase (2007), Chem. Biol. Interact., 170, 59-66.
[Streck 2007] Streck, E.L.; Rezin, G.T.; Barbosa, L.M.; Assis, L.C.; Grandi, E.; Quevedo, J. Effect of antipsychotics on succinate dehydrogenase and cytochrome oxidase activities in rat brain (2007), Naunyn Schmiedebergs Arch. Pharmacol., 376, 127-133.
[Guo 2007] Guo, D.; Nguyen, T.; Ogbi, M.; Tawfik, H.; Ma, G.; Yu, Q.; Caldwell, R.W.; Johnson, J.A. Protein kinase C-epsilon coimmunoprecipitates with cytochrome oxidase subunit IV and is associated with improved cytochrome-c oxidase activity and cardioprotection (2007), Am. J. Physiol. Heart Circ. Physiol., 293, H2219-H2230.
[Iheagwara 2007] Iheagwara, K.N.; Thom, S.R.; Deutschman, C.S.; Levy, R.J. Myocardial cytochrome oxidase activity is decreased following carbon monoxide exposure (2007), Biochim. Biophys. Acta, 1772, 1112-1116.
[Sugio 2008] Sugio, T.; Fujii, M.; Ninomiya, Y.; Kanao, T.; Negishi, A.; Takeuchi, F. Reduction of Hg2+ with reduced mammalian cytochrome c by cytochrome c oxidase purified from a mercury-resistant acidithiobacillus ferrooxidans strain, MON-1 (2008), Biosci. Biotechnol. Biochem., 72, 1756-1763.
[Murray 2007] Murray, J.; Schilling, B.; Row, R.H.; Yoo, C.B.; Gibson, B.W.; Marusich, M.F.; Capaldi, R.A. Small-scale immunopurification of cytochrome c oxidase for a high-throughput multiplexing analysis of enzyme activity and amount (2007), Biotechnol. Appl. Biochem., 48, 167-178.
[Chapman 2008] Chapman, E.G.; Piontkivska, H.; Walker, J.M.; Stewart, D.T.; Curole, J.P.; Hoeh, W.R. Extreme primary and secondary protein structure variability in the chimeric male-transmitted cytochrome c oxidase subunit II protein in freshwater mussels: evidence for an elevated amino acid substitution rate in the face of domain-specific purifying sele (2008), BMC Evol. Biol., 8, 165.
[Ugidos 2008] Ugidos, A.; Morales, G.; Rial, E.; Williams, H.D.; Rojo, F. The coordinate regulation of multiple terminal oxidases by the Pseudomonas putida ANR global regulator (2008), Environ. Microbiol., 10, 1690-1702.
[Barnett 2008] Barnett, M.; Lin, D.; Akoyev, V.; Willard, L.; Takemoto, D. Protein kinase C epsilon activates lens mitochondrial cytochrome c oxidase subunit IV during hypoxia (2008), Exp. Eye Res., 86, 226-234.
[Luques 2007] Luques, L.; Shoham, S.; Weinstock, M. Chronic brain cytochrome oxidase inhibition selectively alters hippocampal cholinergic innervation and impairs memory: prevention by ladostigil (2007), Exp. Neurol., 206, 209-219.
[Fontanesi 2008] Fontanesi, F.; Jin, C.; Tzagoloff, A.; Barrientos, A. Transcriptional activators HAP/NF-Y rescue a cytochrome c oxidase defect in yeast and human cells (2008), Hum. Mol. Genet., 17, 775-788.
[Samavati 2008] Samavati, L.; Lee, I.; Mathes, I.; Lottspeich, F.; Huettemann, M. Tumor necrosis factor alpha inhibits oxidative phosphorylation through tyrosine phosphorylation at subunit I of cytochrome c oxidase (2008), J. Biol. Chem., 283, 21134-21144.
[Norman 2007] Norman, J.P.; Perry, S.W.; Kasischke, K.A.; Volsky, D.J.; Gelbard, H.A. HIV-1 trans activator of transcription protein elicits mitochondrial hyperpolarization and respiratory deficit, with dysregulation of complex IV and nicotinamide adenine dinucleotide homeostasis in cortical neurons (2007), J. Immunol., 178, 869-876.
[Jekabsone 2007] Jekabsone, A.; Neher, J.J.; Borutaite, V.; Brown, G.C. Nitric oxide from neuronal nitric oxide synthase sensitises neurons to hypoxia-induced death via competitive inhibition of cytochrome oxidase (2007), J. Neurochem., 103, 346-356.
[Johnson 2008] Johnson, W.T.; Anderson, C.M. Cardiac cytochrome C oxidase activity and contents of subunits 1 and 4 are altered in offspring by low prenatal copper intake by rat dams (2008), J. Nutr., 138, 1269-1273.
[Otranto 2008] Otranto, D.; Stevens, J.R.; Testini, G.; Cantacessi, C.; Maca, J. Molecular characterization and phylogenesis of Steganinae (Diptera, Drosophilidae) inferred by the mitochondrial cytochrome c oxidase subunit 1 (2008), Med. Vet. Entomol., 22, 37-47.
[Jones 2008] Jones, F.S.; Jing, J.; Stonehouse, A.H.; Stevens, A.; Edelman, G.M. Caffeine stimulates cytochrome oxidase expression and activity in the striatum in a sexually dimorphic manner (2008), Mol. Pharmacol., 74, 673-684.
[Katyare 2008] Katyare, S.S.; Patel, S.P.; Modi, H.R. Diabetic modulation of the temperature kinetics properties of cytochrome oxidase activity in rat brain mitochondria (2008), Neurochem. Res., 33, 422-429.
[Merkuleva 2007] Merkuleva, N.S. A periodic pattern in the distribution of cytochrome oxidase activity in the visual cortex in kittens (2007), Neurosci. Behav. Physiol., 37, 535-537.
[Jung 2007] Jung, M.E.; Agarwal, R.; Simpkins, J.W. Ethanol withdrawal posttranslationally decreases the activity of cytochrome c oxidase in an estrogen reversible manner (2007), Neurosci. Lett., 416, 160-164.
[Hayzoun 2007] Hayzoun, K.; Lalonde, R.; Mariani, J.; Strazielle, C. Regional variations of cytochrome oxidase activity in the central auditory system of Relnrl-Orl (reeler) mutant mice (2007), Neurosci. Res., 58, 378-385.
[Huettemann 2008] Huettemann, M.; Lee, I.; Kreipke, C.W.; Petrov, T. Suppression of the inducible form of nitric oxide synthase prior to traumatic brain injury improves cytochrome c oxidase activity and normalizes cellular energy levels (2008), Neuroscience, 151, 148-154.
[Otranto 2007] Otranto, D.; Lia, R.P.; Cantacessi, C.; Brianti, E.; Traversa, D.; Giannetto, S. Filaria martis Gmelin 1790 (Spirurida, Filariidae) affecting beech marten (Martes foina): morphological description and molecular characterisation of the cytochrome oxidase c subunit I (2007), Parasitol. Res., 101, 877-883.
[Racay 2008] Racay, P.; Tatarkova, Z.; Drgova, A.; Kaplan, P.; Dobrota, D. Ischemia-reperfusion induces inhibition of mitochondrial protein synthesis and cytochrome C oxidase activity in rat hippocampus (2008), Physiol. Res., 58, 127-138.
[Attallah 2007] Attallah, C.V.; Welchen, E.; Pujol, C.; Bonnard, G.; Gonzalez, D.H. Characterization of Arabidopsis thaliana genes encoding functional homologues of the yeast metal chaperone Cox19p, involved in cytochrome c oxidase biogenesis (2007), Plant Mol. Biol., 65, 343-355.
[Cvetkov 2007] Cvetkov, T.L.; Prochaska, L.J. Biophysical and biochemical characterization of reconstituted and purified Rhodobacter sphaeroides cytochrome c oxidase in phospholipid vesicles sheds insight into its functional oligomeric structure (2007), Protein Expr. Purif., 56, 189-196.
[Sakudo 2008] Sakudo, A.; Taniuchi, Y.; Kobayashi, T.; Onodera, T.; Ikuta, K. Normal cytochrome C oxidase activity in prion protein gene-deficient mice (2008), Protein Pept. Lett., 15, 250-254.
[Kaplan 2007] Kaplan, P.; Tatarkova, Z.; Racay, P.; Lehotsky, J.; Pavlikova, M.; Dobrota, D. Oxidative modifications of cardiac mitochondria and inhibition of cytochrome c oxidase activity by 4-hydroxynonenal (2007), Redox Rep., 12, 211-218.
[Piel 2008] Piel, D.A.; Deutschman, C.S.; Levy, R.J. Exogenous cytochrome C restores myocardial cytochrome oxidase activity into the late phase of sepsis (2008), Shock, 29, 612-616.
[Ammari 2008] Ammari, M.; Lecomte, A.; Sakly, M.; Abdelmelek, H.; de-Seze, R. Exposure to GSM 900 MHz electromagnetic fields affects cerebral cytochrome c oxidase activity (2008), Toxicology, 250, 70-74.
[Calo-Mata 2009] Calo-Mata, P.; Pascoal, A.; Fernandez-No, I.; Boehme, K.; Gallardo, J.M.; Barros-Velazquez, J. Evaluation of a novel 16S rRNA/tRNAVal mitochondrial marker for the identification and phylogenetic analysis of shrimp species belonging to the superfamily Penaeoidea (2009), Anal. Biochem., 391, 127-134.
[Bernroitner 2009] Bernroitner, M.; Tangl, D.; Lucini, C.; Furtmueller, P.G.; Peschek, G.A.; Obinger, C. Cyanobacterial cytochrome c(M): probing its role as electron donor for Cu(A) of cytochrome c oxidase (2009), Biochim. Biophys. Acta, 1787, 135-143.
[Bera 2009] Bera, S.; Ray, M. The transcriptional cascade associated with creatine kinase down-regulation and mitochondrial biogenesis in mice sarcoma (2009), Cell. Mol. Biol. Lett., 14, 481-496.
[Collman 2009a] Collman, J.P.; Dey, A.; Barile, C.J.; Ghosh, S.; Decreau, R.A. Inhibition of electrocatalytic O(2) reduction of functional CcO models by competitive, non-competitive, and mixed inhibitors (2009), Inorg. Chem., 48, 10528-10534.
[Collman 2009b] Collman, J.P.; Ghosh, S.; Dey, A.; Decreau, R.A.; Yang, Y. Catalytic reduction of O2 by cytochrome C using a synthetic model of cytochrome C oxidase (2009), J. Am. Chem. Soc., 131, 5034-5035.
[Bundschuh 2009] Bundschuh, F.A.; Hannappel, A.; Anderka, O.; Ludwig, B. Surf1, associated with Leigh syndrome in humans, is a heme-binding protein in bacterial oxidase biogenesis (2009), J. Biol. Chem., 284, 25735-25741.
[Chowanadisai 2010] Chowanadisai, W.; Bauerly, K.A.; Tchaparian, E.; Wong, A.; Cortopassi, G.A.; Rucker, R.B. Pyrroloquinoline quinone stimulates mitochondrial biogenesis through CREB phosphorylation and increased PGC-1{alpha} expression (2010), J. Biol. Chem., 285, 142-152.
[Breton 2009] Breton, S.; Stewart, D.T.; Blier, P.U. Role-reversal of gender-associated mitochondrial DNA affects mitochondrial function in Mytilus edulis (Bivalvia: Mytilidae) (2009), J. Exp. Zool. B Mol. Dev. Evol., 312, 108-117.
[Arciello 2010] Arciello, M.; Capo, C.R.; Cozzolino, M.; Ferri, A.; Nencini, M.; Carri, M.T.; Rossi, L. Inactivation of cytochrome c oxidase by mutant SOD1s in mouse motoneuronal NSC-34 cells is independent from copper availability but is because of nitric oxide (2010), J. Neurochem., 112, 183-192.
[Braun 2009] Braun, H.P.; Sunderhaus, S.; Boekema, E.J.; Kouril, R. Chapter 10 purification of the cytochrome C reductase/cytochrome C oxidase super complex of yeast mitochondria (2009), Methods Enzymol., 456, 183-190.
[Cannino 2009] Cannino, G.; Ferruggia, E.; Rinaldi, A.M. Proteins participating to the post-transcriptional regulation of the mitochondrial cytochrome c oxidase subunit IV via elements located in the 3UTR (2009), Mitochondrion, 9, 471-480.
[Antequera 2009] Antequera, D.; Vargas, T.; Ugalde, C.; Spuch, C.; Molina, J.A.; Ferrer, I.; Bermejo-Pareja, F.; Carro, E. Cytoplasmic gelsolin increases mitochondrial activity and reduces Abeta burden in a mouse model of Alzheimers disease (2009), Neurobiol. Dis., 36, 42-50.
[Collman 2009c] Collman, J.P.; Dey, A.; Yang, Y.; Ghosh, S.; Decreau, R.A. O2 reduction by a functional heme/nonheme bis-iron NOR model complex (2009), Proc. Natl. Acad. Sci. USA, 106, 10528-10533.
[Koepke 2009] Koepke, J.; Olkhova, E.; Angerer, H.; Mueller, H.; Peng, G.; Michel, H. High resolution crystal structure of Paracoccus denitrificans cytochrome c oxidase: new insights into the active site and the proton transfer pathways (2009), Biochim. Biophys. Acta, 1787, 635-645.
[Ramzan 2010] Ramzan, R.; Staniek, K.; Kadenbach, B.; Vogt, S. Mitochondrial respiration and membrane potential are regulated by the allosteric ATP-inhibition of cytochrome c oxidase (2010), Biochim. Biophys. Acta, 1797, 1672-1680.
[Nuskova 2010] Nuskova, H.; Vrbacky, M.; Drahota, Z.; Houstek, J. Cyanide inhibition and pyruvate-induced recovery of cytochrome c oxidase (2010), J. Bioenerg. Biomembr., 42, 395-403.
[Vaz 2010] Vaz, A.R.; Delgado-Esteban, M.; Brito, M.A.; Bolanos, J.P.; Brites, D.; Almeida, A. Bilirubin selectively inhibits cytochrome c oxidase activity and induces apoptosis in immature cortical neurons: assessment of the protective effects of glycoursodeoxycholic acid (2010), J. Neurochem., 112, 56-65.
[Wishkerman 2011] Wishkerman, A.; Greiner, S.; Ghyczy, M.; Boros, M.; Rausch, T.; Lenhart, K.; Keppler, F. Enhanced formation of methane in plant cell cultures by inhibition of cytochrome c oxidase (2011), Plant Cell Environ., 34, 457-464.
[Leavesley 2010] Leavesley, H.B.; Li, L.; Mukhopadhyay, S.; Borowitz, J.L.; Isom, G.E. Nitrite-mediated antagonism of cyanide inhibition of cytochrome c oxidase in dopamine neurons (2010), Toxicol. Sci., 115, 569-576.
[Ren 2010] Ren, J.C.; Rebrin, I.; Klichko, V.; Orr, W.C.; Sohal, R.S. Cytochrome c oxidase loses catalytic activity and structural integrity during the aging process in Drosophila melanogaster (2010), Biochem. Biophys. Res. Commun., 401, 64-68.
[Unitt 2010] Unitt, D.; Hollis, V.; Palacios-Callender, M.; Frakich, N.; Moncada, S. Inactivation of nitric oxide by cytochrome c oxidase under steady-state oxygen conditions (2010), Biochim. Biophys. Acta, 1797, 371-377.
[Kim 2012] Kim, Y.C.; Hummer, G. Proton-pumping mechanism of cytochrome c oxidase: a kinetic master-equation approach (2012), Biochim. Biophys. Acta, 1817, 526-536.
[Radzi Noor 2012] Radzi Noor, M.; Soulimane, T. Bioenergetics at extreme temperature: Thermus thermophilus ba3- and caa3-type cytochrome c oxidases (2012), Biochim. Biophys. Acta, 1817, 638-649.
[Noor 2013] Noor, M.R.; Soulimane, T. Structure of caa3 cytochrome c oxidase - a nature-made enzyme-substrate complex (2013), Biol. Chem., 394, 579-591.
[Kabashima 2010] Kabashima, Y.; Ueda, N.; Sone, N.; Sakamoto, J. Mutation analysis of the interaction of B-type cytochrome c oxidase with its natural substrate cytochrome c-551 (2010), J. Biosci. Bioeng., 109, 325-330.
[Ji 2010] Ji, H.; Das, T.K.; Puustinen, A.; Wikstroem, M.; Yeh, S.R.; Rousseau, D.L. Modulation of the active site conformation by site-directed mutagenesis in cytochrome c oxidase from Paracoccus denitrificans (2010), J. Inorg. Biochem., 104, 318-323.
[Muramoto 2010] Muramoto, K.; Ohta, K.; Shinzawa-Itoh, K.; Kanda, K.; Taniguchi, M.; Nabekura, H.; Yamashita, E.; Tsukihara, T.; Yoshikawa, S. Bovine cytochrome c oxidase structures enable O2 reduction with minimization of reactive oxygens and provide a proton-pumping gate (2010), Proc. Natl. Acad. Sci. USA, 107, 7740-7745.
[Luo 2017] Luo, F.; Shinzawa-Itoh, K.; Hagimoto, K.; Shimada, A.; Shimada, S.; Yamashita, E.; Yoshikawa, S.; Tsukihara, T. Structure of bovine cytochrome c oxidase crystallized at a neutral pH using a fluorinated detergent (2017), Acta Crystallogr. Sect. F, 73, 416-422 .
[Hiser 2013] Hiser, C.; Buhrow, L.; Liu, J.; Kuhn, L.; Ferguson-Miller, S. A conserved amphipathic ligand binding region influences K-path-dependent activity of cytochrome C oxidase (2013), Biochemistry, 52, 1385-1396 .
[Kozuch 2013] Kozuch, J.; von der Hocht, I.; Hilbers, F.; Michel, H.; Weidinger, I.M. Resonance Raman characterization of the ammonia-generated oxo intermediate of cytochrome c oxidase from Paracoccus denitrificans (2013), Biochemistry, 52, 6197-6202 .
[Blomberg 2016] Blomberg, M.R. Mechanism of oxygen reduction in cytochrome c oxidase and the role of the active site tyrosine (2016), Biochemistry, 55, 489-500 .
[Hilbers 2013] Hilbers, F.; Von Der Hocht, I.; Ludwig, B.; Michel, H. True wild type and recombinant wild type cytochrome c oxidase from Paracoccus denitrificans show a 20-fold difference in their catalase activity (2013), Biochim. Biophys. Acta, 1827, 319-327 .
[Kovarova 2016] Kovarova, N.; Pecina, P.; Nuskova, H.; Vrbacky, M.; Zeviani, M.; Mracek, T.; Viscomi, C.; Houstek, J. Tissue- and species-specific differences in cytochrome c oxidase assembly induced by SURF1 defects (2016), Biochim. Biophys. Acta, 1862, 705-715 .
[Trubitsina 2015] Trubitsina, L.I.; Tishchenko, S.V.; Gabdulkhakov, A.G.; Lisov, A.V.; Zakharova, M.V.; Leontievsky, A.A. Structural and functional characterization of two-domain laccase from Streptomyces viridochromogenes (2015), Biochimie, 112, 151-159 .
[Steininger 2016] Steininger, C.; Reiner-Rozman, C.; Schwaighofer, A.; Knoll, W.; Naumann, R.L. Kinetics of cytochrome c oxidase from R. sphaeroides initiated by direct electron transfer followed by tr-SEIRAS (2016), Bioelectrochemistry, 112, 1-8 .
[Ramzan 2017] Ramzan, R.; Schaper, A.K.; Weber, P.; Rhiel, A.; Siddiq, M.S.; Vogt, S. Mitochondrial cytochrome c oxidase is inhibited by ATP only at very high ATP/ADP ratios (2017), Biol. Chem., 398, 737-750 .
[Sedlak 2014] Sedlak, E.; Varhac, R.; Musatov, A.; Robinson, N.C. The kinetic stability of cytochrome C oxidase effect of bound phospholipid and dimerization (2014), Biophys. J., 107, 2941-2949 .
[Torras 2017] Torras, J.; Maccarrone, M.; Dainese, E. Molecular dynamics study on the apo- and holo-forms of 5-lipoxygenase (2017), Biotechnol. Appl. Biochem., 65, 54-61.
[Tarasenko 2017] Tarasenko, T.N.; Pacheco, S.E.; Koenig, M.K.; Gomez-Rodriguez, J.; Kapnick, S.M.; Diaz, F.; Zerfas, P.M.; Barca, E.; Sudderth, J.; DeBerardinis, R.J.; Covian, R.; Balaban, R.S.; DiMauro, S.; McGuire, P.J. Cytochrome c oxidase activity is a metabolic checkpoint that regulates cell fate decisions during T cell activation and differentiation (2017), Cell Metab., 25, 1254-1268 .
[Radin 2015] Radin, I.; Mansilla, N.; Roedel, G.; Steinebrunner, I. The Arabidopsis COX11 homolog is essential for cytochrome c oxidase activity (2015), Front. Plant Sci., 6, 1091 .
[Du 2013] Du, W.G.; Noodleman, L. Density functional study for the bridged dinuclear center based on a high-resolution X-ray crystal structure of ba3 cytochrome c oxidase from Thermus thermophilus (2013), Inorg. Chem., 52, 14072-14088 .
[Xie 2014] Xie, H.; Buschmann, S.; Langer, J.D.; Ludwig, B.; Michel, H. Biochemical and biophysical characterization of the two isoforms of cbb3-type cytochrome c oxidase from Pseudomonas stutzeri (2014), J. Bacteriol., 196, 472-482 .
[Petrosillo 2013] Petrosillo, G.; De Benedictis, V.; Ruggiero, F.M.; Paradies, G. Decline in cytochrome c oxidase activity in rat-brain mitochondria with aging. Role of peroxidized cardiolipin and beneficial effect of melatonin (2013), J. Bioenerg. Biomembr., 45, 431-440 .
[Soloviov 2014] Soloviov, M.; Meuwly, M. CO-dynamics in the active site of cytochrome c oxidase (2014), J. Chem. Phys., 140, 145101 .
[Zsengeller 2016] Zsengeller, Z.K.; Rosen, S. The use of cytochrome c oxidase enzyme activity and immunohistochemistry in defining mitochondrial injury in kidney disease (2016), J. Histochem. Cytochem., 64, 546-555 .
[Svahn 2014] Svahn, E.; Faxen, K.; Gennis, R.B.; Brzezinski, P. Proton pumping by an inactive structural variant of cytochrome c oxidase (2014), J. Inorg. Biochem., 140, 6-11 .
[Kohlstaedt 2016] Kohlstaedt, M.; Buschmann, S.; Xie, H.; Resemann, A.; Warkentin, E.; Langer, J.D.; Michel, H. Identification and characterization of the novel subunit CcoM in the cbb3-cytochrome c oxidase from Pseudomonas stutzeri ZoBell (2016), mBio, 7, e01921-15 .
[Osuda 2016] Osuda, Y.; Shinzawa-Itoh, K.; Tani, K.; Maeda, S.; Yoshikawa, S.; Tsukihara, T.; Gerle, C. Two-dimensional crystallization of monomeric bovine cytochrome c oxidase with bound cytochrome c in reconstituted lipid membranes (2016), Microscopy, 65, 263-267 .
[Blundell 2013] Blundell, K.L.; Wilson, M.T.; Svistunenko, D.A.; Vijgenboom, E.; Worrall, J.A. Morphological development and cytochrome c oxidase activity in Streptomyces lividans are dependent on the action of a copper bound Sco protein (2013), Open Biology, 3, 120163 .
[Zuo 2013] Zuo, X.; Dong, D.; Sun, M.; Xie, H.; Kang, Y.J. Homocysteine restricts copper availability leading to suppression of cytochrome C oxidase activity in phenylephrine-treated cardiomyocytes (2013), PLoS ONE, 8, e67549 .
[Sharma 2013] Sharma, V.; Karlin, K.D.; Wikstroem, M. Computational study of the activated O(H) state in the catalytic mechanism of cytochrome c oxidase (2013), Proc. Natl. Acad. Sci. USA, 110, 16844-16849 .
[Lu 2014] Lu, J.; Gunner, M.R. Characterizing the proton loading site in cytochrome c oxidase (2014), Proc. Natl. Acad. Sci. USA, 111, 12414-12419 .
[Liang 2017] Liang, R.; Swanson, J.M.J.; Wikstroem, M.; Voth, G.A. Understanding the essential proton-pumping kinetic gates and decoupling mutations in cytochrome c oxidase (2017), Proc. Natl. Acad. Sci. USA, 114, 5924-5929 .
[Buschmann 2014] Buschmann, S.; Richers, S.; Ermler, U.; Michel, H. A decade of crystallization drops crystallization of the cbb3 cytochrome c oxidase from Pseudomonas stutzeri (2014), Protein Sci., 23, 411-422 .
[Bhargava 2016] Bhargava, S.; Chouhan, S. Diazotrophic specific cytochrome c oxidase required to overcome light stress in the cyanobacterium Nostoc muscorum (2016), World J. Microbiol. Biotechnol., 32, 2-2 .
[Koutsoupakis 2019] Koutsoupakis, C.; Soulimane, T.; Varotsis, C. Discrete ligand binding and electron transfer properties of ba3-cytochrome c oxidase from Thermus thermophilus evolutionary adaption to low oxygen and high temperature environments (2019), Acc. Chem. Res., 52, 1380-1390 .
[Bjoerck 2017] Bjoerck, M.; Zhou, S.; Rydstroem Lundin, C.; Ott, M.; Aedelroth, P.; Brzezinski, P. Reaction of S. cerevisiae mitochondria with ligands Kinetics of CO and O2 binding to flavohemoglobin and cytochrome c oxidase (2017), Biochim. Biophys. Acta, 1858, 182-188 .
[Kaur 2019] Kaur, H.; Singh, P. Rationally designed molecules for resurgence of cyanide mitigated cytochrome c oxidase activity (2019), Bioorg. Chem., 82, 229-240 .
[Kalpage 2019] Kalpage, H.A.; Vaishnav, A.; Liu, J.; Varughese, A.; Wan, J.; Turner, A.A.; Ji, Q.; Zurek, M.P.; Kapralov, A.A.; Kagan, V.E.; Brunzelle, J.S.; Recanati, M.A.; Grossman, L.I.; Sanderson, T.H.; Lee, I.; Salomon, A.R.; Edwards, B.F.P.; Huettemann, M. Serine-47 phosphorylation of cytochrome c in the mammalian brain regulates cytochrome c oxidase and caspase-3 activity (2019), FASEB J., 33, 13503-13514 .
[Gaviraghi 2019] Gaviraghi, A.; Correa Soares, J.; Mignaco, J.; Fontes, C.; Oliveira, M. Mitochondrial glycerol phosphate oxidation is modulated by adenylates through allosteric regulation of cytochrome c oxidase activity in mosquito flight muscle (2019), Insect Biochem. Mol. Biol., 114, 103226 .
[Durand 2018] Durand, A.; Bourbon, M.L.; Steunou, A.S.; Khalfaoui-Hassani, B.; Legrand, C.; Guitton, A.; Astier, C.; Ouchane, S. Biogenesis of the bacterial cbb3 cytochrome c oxidase Active subcomplexes support a sequential assembly model (2018), J. Biol. Chem., 293, 808-818 .
[Ishigami 2017] Ishigami, I.; Zatsepin, N.A.; Hikita, M.; Conrad, C.E.; Nelson, G.; Coe, J.D.; Basu, S.; Grant, T.D.; Seaberg, M.H.; Sierra, R.G.; Hunter, M.S.; Fromme, P.; Fromme, R.; Yeh, S.R.; Rousseau, D.L. Crystal structure of CO-bound cytochrome c oxidase determined by serial femtosecond X-ray crystallography at room temperature (2017), Proc. Natl. Acad. Sci. USA, 114, 8011-8016 .
[Shinzawa-Itoh 2019] Shinzawa-Itoh, K.; Sugimura, T.; Misaki, T.; Tadehara, Y.; Yamamoto, S.; Hanada, M.; Yano, N.; Nakagawa, T.; Uene, S.; Yamada, T.; Aoyama, H.; Yamashita, E.; Tsukihara, T.; Yoshikawa, S.; Muramoto, K. Monomeric structure of an active form of bovine cytochrome c oxidase (2019), Proc. Natl. Acad. Sci. USA, 116, 19945-19951 .
[Schaefer 2018] Schaefer, J.; Dawitz, H.; Ott, M.; Aedelroth, P.; Brzezinski, P. Regulation of cytochrome c oxidase activity by modulation of the catalytic site (2018), Sci. Rep., 8, 11397 .